# Ubiquitin E3 ligase (NFKBIA, FBXW11, CUL1, SKP1A)

Organism: Homo sapiens
Source: CORUM
Purification: anti tag coimmunoprecipitation
Reference: PMID 10644755

Ubiquitin E3 ligases covalently attach ubiquitin to a lysine residue on a target protein. Polyubiquitination marks proteins for degradation by the proteasome. Ubiquitination-dependent destruction of NF-kappa-B inhibitor alpha is mediated by ubiquitin E3 ligases containing heterdimers and homodimers of beta-TrCP1 (BTRC) and beta-TrCP2 (FBXW11).

Subunits (4):
- CUL1 (cullin 1): Cullin-1
- FBXW11 (F-box and WD repeat domain containing 11): F-box/WD repeat-containing protein 11
- NFKBIA (NFKB inhibitor alpha): NF-kappa-B inhibitor alpha
- SKP1 (S-phase kinase associated protein 1): S-phase kinase-associated protein 1

Functions: cytoplasm; ubiquitin-dependent protein catabolic process; protein ubiquitination; regulation of canonical NF-kappaB signal transduction; proteasome-mediated ubiquitin-dependent protein catabolic process
